Pathway figure: Transcriptional characterization and response to defense elicitors of mevalonate pathway genes in cotton (Gossypium arboreum L.)
Paper: Transcriptional characterization and response to defense elicitors of mevalonate pathway genes in cotton (Gossypium arboreum L.). Zhiqiang Zhang, et al. PeerJ. 2019;7:e8123. PMC6874856, Figure 1

Caption: . The MVA pathway of biosynthesis of terpene precursors IPP and DMAPP.
